Phosphatidylinositol N-acetylglucosaminyltransferase subunit GPI15 (GPI15, YNL038W, UniProt P53961); also called PIGH homolog

Organism: Saccharomyces cerevisiae S288C
EC: 2.4.1.198
Location: Membrane; Multi-pass membrane protein (Potential)
General function: Involved in phosphatidylinositol N-acetylglucosaminyltransferase activity
Specific function: Part of the complex catalyzing the transfer of N- acetylglucosamine from UDP-N-acetylglucosamine to phosphatidylinositol, the first step of GPI biosynthesis

Pathways
Glycosylphosphatidylinositol(GPI)-anchor biosynthesis (ec00563)

Metabolites
1-Phosphatidyl-D-myo-inositol; Uridine diphosphate-N-acetylglucosamine; Uridine 5'-diphosphate

References
PMID 9169873, PMID 17322287, PMID 11746600, PMID 12775844